General and organelle-specific stress response pathways influenced by the ageing process
Cellular stress response pathways and ageing: intricate molecular relationships. Nikos Kourtis, et al. EMBO J. 2011 Jul 6;30(13):2520-2531. PMC3155297, Figure 1

General and organelle-specific stress response pathways influenced by the ageing process. Depending on the type of macromolecule and the site of damage, distinct stress response pathways, such as autophagy, heat shock response, UPRmt, UPRER, remodelled proteasome and the DNA damage response are initiated. Ageing broadly affects stress response pathways in multiple steps. For simplicity, only proteins with functions modulated by ageing are depicted. Double arrows denote bi-directional communication with the nucleus, which involves generation of stress signals in the stressed organelle or the cytoplasm, transduction of the signals to the nucleus and upregulation of stress-relieving proteins, which in turn function to ameliorate damage. Question marks denote lack of information about specific molecules mediating the effects of ageing. Although, a typical Golgi stress response pathway has not been described yet, several types of stress and also ageing may influence gene expression in the nucleus and cell homeostasis by impinging on Golgi function. BER, base-excision repair; BiP, Ig-binding protein; CHOP, C/EBP homologous protein; CMA, chaperone-mediated autophagy; DAF-16, abnormal dauer formation 16; DVE-1, defective proventriculus 1; GRP94, glucose-regulated protein 94; HSF1, heat shock factor 1; HSP, heat shock protein; HR, homologous recombination; IGF-1, insulin growth factor 1; LAMP-2A, lysosome-associated membrane protein 2A; NER, nucleotide-excision repair; NHEJ, non-homologous end joining; PERK, PKR-like ER kinase; UPRER/mt, unfolded protein response endoplasmic reticulum/mitochondrion; XBP-1, X-box-binding protein 1.

Candidate Homo sapiens genes, from OCR of the figure and alias matching: EIF2A, HSF1, IGF1
